# Sparteine sulfate (JAN/USAN)
KEGG drug D02239
Also called: Sparteine sulfate pentahydrate

Properties
* Formula: C15H26N2. H2SO4. 5H2O
* Exact mass: 422.2298
* Mol weight: 422.54
* Source: Sarothmus scoparius

Efficacy
* Antiarrhythmic, Oxytocic, Sodium channel blocker

Targets
* SCN1A
* SCN2A
* SCN3A
* SCN4A
* SCN5A
* SCN8A
* SCN9A
* SCN10A
* SCN11A

Pathways of the targets
* Adrenergic signaling in cardiomyocytes (hsa04261)
* Dopaminergic synapse (hsa04728)

Metabolism
* Enzyme: CYP2D6

Interactions
* DDI search

Class
* Cardiovascular agent
* DG01653  Antiarrhythmics
* DG01652  Class I antiarrhythmic agent
* DG01649  Class Ia antiarrhythmic agent
* Metabolizing enzyme substrate
* DG01644  CYP2D6 substrate

Classification
* Anatomical Therapeutic Chemical (ATC) classification > C CARDIOVASCULAR SYSTEM > C01 CARDIAC THERAPY > C01B ANTIARRHYTHMICS, CLASS I AND III > C01BA Antiarrhythmics, class Ia > C01BA04 Sparteine
* Drug groups > Cardiovascular agent > DG01653  Antiarrhythmics > DG01652  Class I antiarrhythmic agent > DG01649  Class Ia antiarrhythmic agent > DG00195  Sparteine
* Drug groups > Metabolizing enzyme substrate > DG01644  CYP2D6 substrate > DG00195  Sparteine
* Target-based classification of drugs > Ion channels > Voltage-gated ion channels > Sodium channels > SCN1A
* Target-based classification of drugs > Ion channels > Voltage-gated ion channels > Sodium channels > SCN2A
* Target-based classification of drugs > Ion channels > Voltage-gated ion channels > Sodium channels > SCN3A
* Target-based classification of drugs > Ion channels > Voltage-gated ion channels > Sodium channels > SCN4A
* Target-based classification of drugs > Ion channels > Voltage-gated ion channels > Sodium channels > SCN5A
* Target-based classification of drugs > Ion channels > Voltage-gated ion channels > Sodium channels > SCN8A
* Target-based classification of drugs > Ion channels > Voltage-gated ion channels > Sodium channels > SCN9A
* Target-based classification of drugs > Ion channels > Voltage-gated ion channels > Sodium channels > SCN10A
* Target-based classification of drugs > Ion channels > Voltage-gated ion channels > Sodium channels > SCN11A
* Drug metabolizing enzymes and transporters [br08309.html] > Drug metabolizing enzymes

Comment
* ATC code: C01BA04
* Chemical structure group: DG00195

Cross-references
* CAS: 6160-12-9
* PubChem: 7849298
* LigandBox: D02239
